fernandez2 (SBML model, repository PhilippStaedter/Bachelor-Thesis)

Organism: Rattus norvegicus

Compartments: Spine (size 1e-15) GO:0043197

Species
- AMP: initial 0; CHEBI:16027
- CDK5: initial 2e-07; UniProt Q03114 Cdk5
- CK1: initial 1.66e-07; UniProt Q99PS2
- CK1P: initial 0; UniProt Q99PS2
- CK1P_PP2B: initial 0; UniProt Q99PS2
- Ca: initial 0; CHEBI:29108
- D: initial 4.98e-06; UniProt Q9UD71 PPP1R1B
- D137: initial 0; UniProt Q9UD71 PPP1R1B
- D137_CDK5: initial 0; UniProt Q03114 Cdk5; UniProt Q9UD71 PPP1R1B
- D137_PKA: initial 0; UniProt Q9UD71 PPP1R1B
- D137_PP2C: initial 0; UniProt Q9UD71 PPP1R1B; InterPro IPR015655
- D34: initial 0; UniProt Q9UD71 PPP1R1B
- D34:137: symbol D34_137; initial 0; UniProt Q9UD71 PPP1R1B
- D34:137_CDK5: symbol D34_137_CDK5; initial 0; UniProt Q03114 Cdk5; UniProt Q9UD71 PPP1R1B
- D34:137_PP2B: symbol D34_137_PP2B; initial 0; CHEBI:29108; UniProt Q9UD71 PPP1R1B
- D34:137_PP2C: symbol D34_137_PP2C; initial 0; UniProt Q9UD71 PPP1R1B; InterPro IPR015655
- D34:75: symbol D34_75; initial 0; UniProt Q9UD71 PPP1R1B
- D34:75:137: symbol D34_75_137; initial 0; UniProt Q9UD71 PPP1R1B
- D34:75:137_PP2A: symbol D34_75_137_PP2A; initial 0; UniProt Q9UD71 PPP1R1B; InterPro IPR006186
- D34:75:137_PP2ACa: symbol D34_75_137_PP2ACa; initial 0; CHEBI:29108; UniProt Q9UD71 PPP1R1B; InterPro IPR006186
- D34:75:137_PP2AP: symbol D34_75_137_PP2AP; initial 0; UniProt Q9UD71 PPP1R1B; InterPro IPR006186
- D34:75:137_PP2APCa: symbol D34_75_137_PP2APCa; initial 0; CHEBI:29108; UniProt Q9UD71 PPP1R1B; InterPro IPR006186
- D34:75:137_PP2B: symbol D34_75_137_PP2B; initial 0; CHEBI:29108; UniProt Q9UD71 PPP1R1B
- D34:75:137_PP2C: symbol D34_75_137_PP2C; initial 0; UniProt Q9UD71 PPP1R1B; InterPro IPR015655
- D34:75_CK1: symbol D34_75_CK1; initial 0; UniProt Q99PS2; UniProt Q9UD71 PPP1R1B
- D34:75_PP2A: symbol D34_75_PP2A; initial 0; UniProt Q9UD71 PPP1R1B; InterPro IPR006186
- D34:75_PP2ACa: symbol D34_75_PP2ACa; initial 0; CHEBI:29108; UniProt Q9UD71 PPP1R1B; InterPro IPR006186
- D34:75_PP2AP: symbol D34_75_PP2AP; initial 0; UniProt Q9UD71 PPP1R1B; InterPro IPR006186
- D34:75_PP2APCa: symbol D34_75_PP2APCa; initial 0; CHEBI:29108; UniProt Q9UD71 PPP1R1B; InterPro IPR006186
- D34:75_PP2B: symbol D34_75_PP2B; initial 0; CHEBI:29108; UniProt Q9UD71 PPP1R1B
- D34_CDK5: initial 0; UniProt Q03114 Cdk5; UniProt Q9UD71 PPP1R1B
- D34_CK1: initial 0; UniProt Q99PS2; UniProt Q9UD71 PPP1R1B
- D34_PP2B: initial 0; CHEBI:29108; UniProt Q9UD71 PPP1R1B
- D75: initial 0; UniProt Q9UD71 PPP1R1B
- D75_CK1: symbol D75CK1; initial 0; UniProt Q99PS2; UniProt Q9UD71 PPP1R1B
- D75:137: symbol D75_137; initial 0; UniProt Q9UD71 PPP1R1B
- D75:137_PKA: symbol D75_137_PKA; initial 0; UniProt Q9UD71 PPP1R1B
- D75:137_PP2A: symbol D75_137_PP2A; initial 0; UniProt Q9UD71 PPP1R1B; InterPro IPR006186
- D75:137_PP2ACa: symbol D75_137_PP2ACa; initial 0; CHEBI:29108; UniProt Q9UD71 PPP1R1B; InterPro IPR006186
- D75:137_PP2AP: symbol D75_137_PP2AP; initial 0; UniProt Q9UD71 PPP1R1B; InterPro IPR006186
- D75:137_PP2APCa: symbol D75_137_PP2APCa; initial 0; CHEBI:29108; UniProt Q9UD71 PPP1R1B; InterPro IPR006186
- D75:137_PP2C: symbol D75_137_PP2C; initial 0; UniProt Q9UD71 PPP1R1B; InterPro IPR015655
- D75_PKA: initial 0; UniProt Q9UD71 PPP1R1B
- D75_PP2A: initial 0; UniProt Q9UD71 PPP1R1B; InterPro IPR006186
- D75_PP2ACa: initial 0; CHEBI:29108; UniProt Q9UD71 PPP1R1B; InterPro IPR006186
- D75_PP2AP: initial 0; UniProt Q9UD71 PPP1R1B; InterPro IPR006186
- D75_PP2APCa: initial 0; CHEBI:29108; UniProt Q9UD71 PPP1R1B; InterPro IPR006186
- D_CDK5: initial 0; UniProt Q03114 Cdk5; UniProt Q9UD71 PPP1R1B
- D_CK1: initial 0; UniProt Q99PS2; UniProt Q9UD71 PPP1R1B
- D_PKA: initial 0; UniProt Q9UD71 PPP1R1B
- Empty: initial 0; fixed
- PDE: initial 2e-06; InterPro IPR000396
- PDEP: initial 0; InterPro IPR000396
- PDE_PKA: initial 0; InterPro IPR000396
- PKA: initial 0
- PP2A: initial 2e-07; InterPro IPR006186
- PP2ACa: initial 0; InterPro IPR006186
- PP2ACa_PKA: initial 0; CHEBI:29108; InterPro IPR006186
- PP2AP: initial 0; InterPro IPR006186
- PP2APCa: initial 0; CHEBI:29108; InterPro IPR006186
- PP2A_PKA: initial 0; InterPro IPR006186
- PP2B: initial 0; CHEBI:29108
- PP2Binactive: initial 3.32e-07
- PP2BinactiveCa2: initial 0; CHEBI:29108
- PP2C: initial 1.33e-07; InterPro IPR015655
- R2C2: initial 6.64e-06
- cAMP: initial 0; CHEBI:17489
- cAMP2_R2C2: initial 0; CHEBI:17489
- cAMP3_R2C2: initial 0; CHEBI:17489
- cAMP4_R2: initial 0; CHEBI:17489
- cAMP4_R2C: initial 0; CHEBI:17489
- cAMP4_R2C2: initial 0; CHEBI:17489
- cAMP_PDE: initial 0; CHEBI:17489; InterPro IPR000396
- cAMP_PDEP: initial 0; CHEBI:17489; InterPro IPR000396
- cAMP_R2C2: initial 0; CHEBI:17489

Reactions
1. Ca_in: Empty => Ca
   rate = Spine * k57
2. Ca_destroy: Ca => Empty
   rate = Spine * Ca * k58
   with k58 = 1.7
3. DPhospho_by_CDK5_on_75: D_CDK5 => D75 + CDK5
   rate = Spine * D_CDK5 * kcat1
   with kcat1 = 3
4. D75_dephospho_by_PP2AP: D75_PP2AP => D + PP2AP
   rate = Spine * D75_PP2AP * kcat10
   with kcat10 = 24
5. D137_Phospho_by_CDK5_on_75: D137_CDK5 => D75:137 + CDK5
   rate = Spine * D137_CDK5 * kcat11
   with kcat11 = 3
6. D137_phospho_by_PKA_on_34: D137_PKA => D34:137 + PKA
   rate = Spine * D137_PKA * kcat12
   with kcat12 = 2.7
7. D137_dephospho_by_PP2C: D137_PP2C => D + PP2C
   rate = Spine * D137_PP2C * kcat13
   with kcat13 = 3
8. D34:75_phospho_by_CK1_on_137: D34:75_CK1 => D34:75:137 + CK1
   rate = Spine * D34_75_CK1 * kcat14
   with kcat14 = 3
9. D34:75_dephospho_by_PP2A_on_75: D34:75_PP2A => D34 + PP2A
   rate = Spine * D34_75_PP2A * kcat15
   with kcat15 = 10
10. D34:75_dephospho_by_PP2AP_on_75: D34:75_PP2AP => D34 + PP2AP
   rate = Spine * D34_75_PP2AP * kcat16
   with kcat16 = 24
11. D34:75_dephopsho_by_PP2B_on_34: D34:75_PP2B => D75 + PP2B
   rate = Spine * D34_75_PP2B * kcat17
   with kcat17 = 4
12. D34:137_phospho_by_CDK5_on_75: D34:137_CDK5 => D34:75:137 + CDK5
   rate = Spine * D34_137_CDK5 * kcat18
   with kcat18 = 3
13. D34:137_dephospho_by_PP2B_on_34: D34:137_PP2B => D137 + PP2B
   rate = Spine * D34_137_PP2B * kcat19
   with kcat19 = 0.03
14. D_Phospho_by_CK1_on_137: D_CK1 => D137 + CK1
   rate = Spine * kcat2 * D_CK1
   with kcat2 = 3
15. D34:137_dephospho_by_PP2C_on_137: D34:137_PP2C => D34 + PP2C
   rate = Spine * D34_137_PP2C * kcat20
   with kcat20 = 3
16. D75:137_phospho_by_PKA_on_34: D75:137_PKA => D34:75:137 + PKA
   rate = Spine * D75_137_PKA * kcat21
   with kcat21 = 0
17. D75:137_dephospho_by_PP2A_on_75: D75:137_PP2A => D137 + PP2A
   rate = Spine * D75_137_PP2A * kcat22
   with kcat22 = 10
18. D75:137_dephospho_by_PP2AP_on_75: D75:137_PP2AP => D137 + PP2AP
   rate = Spine * D75_137_PP2AP * kcat23
   with kcat23 = 24
19. D75:137_dephospho_by_PP2C_137: D75:137_PP2C => D75 + PP2C
   rate = Spine * D75_137_PP2C * kcat24
   with kcat24 = 3
20. D34:75:137_dephospho_by_PP2A_on_75: D34:75:137_PP2A => D34:137 + PP2A
   rate = Spine * D34_75_137_PP2A * kcat25
   with kcat25 = 10
21. D34:75:137_dephospho_by_PP2AP_on 75: D34:75:137_PP2AP => D34:137 + PP2AP
   rate = Spine * D34_75_137_PP2AP * kcat26
   with kcat26 = 24
22. D34:75:137_dephospho_by_PP2B_on_34: D34:75:137_PP2B => D75:137 + PP2B
   rate = Spine * D34_75_137_PP2B * kcat27
   with kcat27 = 0.03
23. D34:75:137_dephospho_by_PP2C_on_137: D34:75:137_PP2C => D34:75 + PP2C
   rate = Spine * D34_75_137_PP2C * kcat28
   with kcat28 = 3
24. CK1P_dephospho_by_PP2B: CK1P_PP2B => CK1 + PP2B
   rate = Spine * CK1P_PP2B * kcat29
   with kcat29 = 6
25. D_Phospho_by_PKA_on_34: D_PKA => D34 + PKA
   rate = Spine * D_PKA * kcat3
   with kcat3 = 2.7
26. CK1_phosphorylation: CK1 => CK1P
   rate = Spine * CK1 * kcat30
   with kcat30 = 1
27. PDE_phospho_by_PKA: PDE_PKA => PDEP + PKA
   rate = Spine * PDE_PKA * kcat31
   with kcat31 = 9
28. PDEP_dephospho: PDEP => PDE
   rate = Spine * PDEP * kcat32
   with kcat32 = 0.1
29. PP2A_phospho_by_PKA: PP2A_PKA => PP2AP + PKA
   rate = Spine * PP2A_PKA * kcat33
   with kcat33 = 4
30. PP2AP_dephospho: PP2AP => PP2A
   rate = Spine * PP2AP * kcat34
   with kcat34 = 5
31. D34_Phospho_by_CDK5_on_75: D34_CDK5 => D34:75 + CDK5
   rate = Spine * D34_CDK5 * kcat4
   with kcat4 = 3
32. cAMP_PDE_degradation: cAMP_PDE => AMP + PDE
   rate = Spine * cAMP_PDE * kcat44
   with kcat44 = 10
33. cAMP_PDEP_degradation: cAMP_PDEP => AMP + PDEP
   rate = Spine * cAMP_PDEP * kcat45
   with kcat45 = 20
34. D34:75_dephospho_by_PP2ACa_on_75: D34:75_PP2ACa => D34 + PP2ACa
   rate = Spine * D34_75_PP2ACa * kcat46
   with kcat46 = 10
35. D34:75:137_dephospho_by_PP2ACa_on_75: D34:75:137_PP2ACa => D34:137 + PP2ACa
   rate = Spine * D34_75_137_PP2ACa * kcat47
   with kcat47 = 10
36. D75_dephospho_by_PP2ACa_on_75: D75_PP2ACa => D + PP2ACa
   rate = Spine * D75_PP2ACa * kcat48
   with kcat48 = 10
37. D75:137_dephospho_by_PP2ACa_on_75: D75:137_PP2ACa => D137 + PP2ACa
   rate = Spine * D75_137_PP2ACa * kcat49
   with kcat49 = 10
38. D34_Phospho_by_CK1_on_137: D34_CK1 => D34:137 + CK1
   rate = Spine * D34_CK1 * kcat5
   with kcat5 = 3
39. D34:75_dephospho_by_PP2APCa_on_75: D34:75_PP2APCa => D34 + PP2APCa
   rate = Spine * D34_75_PP2APCa * kcat50
   with kcat50 = 24
40. D34:75:137_dephospho_by_PP2APCa_on_75: D34:75:137_PP2APCa => PP2APCa + D34:137
   rate = Spine * D34_75_137_PP2APCa * kcat51
   with kcat51 = 24
41. D75_dephospho_by_PP2APCa_on_75: D75_PP2APCa => D + PP2APCa
   rate = Spine * D75_PP2APCa * kcat52
   with kcat52 = 24
42. D75:137_dephospho_by_PP2APCa_on_75: D75:137_PP2APCa => D137 + PP2APCa
   rate = Spine * D75_137_PP2APCa * kcat53
   with kcat53 = 24
43. PP2ACa_phospho_by_PKA: PP2ACa_PKA => PP2APCa + PKA
   rate = Spine * PP2ACa_PKA * kcat55
   with kcat55 = 4
44. PP2APCa_dephospho: PP2APCa => PP2ACa
   rate = Spine * PP2APCa * kcat56
   with kcat56 = 5
45. D34_Dephospho_by_PP2B: D34_PP2B => D + PP2B
   rate = Spine * D34_PP2B * kcat6
   with kcat6 = 4
46. D75_Phospho_by_CK1_on_137: D75_CK1 => CK1 + D75:137
   rate = Spine * D75CK1 * kcat7
   with kcat7 = 3
47. D75_Phospho_by_PKA_on_34: D75_PKA => D34:75 + PKA
   rate = Spine * D75_PKA * kcat8
   with kcat8 = 0
48. D75_dephospho_by_PP2A: D75_PP2A => D + PP2A
   rate = Spine * D75_PP2A * kcat9
   with kcat9 = 10
49. D_CDK5_unbinding: D_CDK5 => D + CDK5
   rate = Spine * D_CDK5 * koff1
   with koff1 = 12
50. D75_PP2AP_unbinding: D75_PP2AP => D75 + PP2AP
   rate = Spine * D75_PP2AP * koff10
   with koff10 = 40
51. D137_CDK5_unbinding: D137_CDK5 => D137 + CDK5
   rate = Spine * D137_CDK5 * koff11
   with koff11 = 12
52. D137_PKA_unbinding: D137_PKA => D137 + PKA
   rate = Spine * D137_PKA * koff12
   with koff12 = 10.8
53. D137_PP2C_unbinding: D137_PP2C => D137 + PP2C
   rate = Spine * D137_PP2C * koff13
   with koff13 = 12
54. D34:75_CK1_unbinding: D34:75_CK1 => D34:75 + CK1
   rate = Spine * D34_75_CK1 * koff14
   with koff14 = 12
55. D34:75_PP2A_unbinding: D34:75_PP2A => D34:75 + PP2A
   rate = Spine * D34_75_PP2A * koff15
   with koff15 = 24
56. D34:75_PP2AP_unbinding: D34:75_PP2AP => D34:75 + PP2AP
   rate = Spine * D34_75_PP2AP * koff16
   with koff16 = 40
57. D34:75_PP2B_unbinding: D34:75_PP2B => D34:75 + PP2B
   rate = Spine * D34_75_PP2B * koff17
   with koff17 = 1600
58. D34:137_CDK5_unbinding: D34:137_CDK5 => D34:137 + CDK5
   rate = Spine * D34_137_CDK5 * koff18
   with koff18 = 12
59. D34:137_PP2B_unbinding: D34:137_PP2B => D34:137 + PP2B
   rate = Spine * D34_137_PP2B * koff19
   with koff19 = 0.12
60. D_CDK1_unbinding: D_CK1 => D + CK1
   rate = Spine * koff2 * D_CK1
   with koff2 = 12
61. D34:137_PP2C_unbinding: D34:137_PP2C => D34:137 + PP2C
   rate = Spine * D34_137_PP2C * koff20
   with koff20 = 12
62. D75:137_PKA_unbinding: D75:137_PKA => D75:137 + PKA
   rate = Spine * D75_137_PKA * koff21
   with koff21 = 10.8
63. D75:137_PP2A_unbinding: D75:137_PP2A => D75:137 + PP2A
   rate = Spine * D75_137_PP2A * koff22
   with koff22 = 24
64. D75:137_PP2AP_unbinding: D75:137_PP2AP => D75:137 + PP2AP
   rate = Spine * D75_137_PP2AP * koff23
   with koff23 = 40
65. D75:137_PP2C_unbinding: D75:137_PP2C => D75:137 + PP2C
   rate = Spine * D75_137_PP2C * koff24
   with koff24 = 12
66. D34:75:137_PP2A_unbinding: D34:75:137_PP2A => D34:75:137 + PP2A
   rate = Spine * D34_75_137_PP2A * koff25
   with koff25 = 24
67. D34:75:137_PP2AP_unbinding: D34:75:137_PP2AP => D34:75:137 + PP2AP
   rate = Spine * D34_75_137_PP2AP * koff26
   with koff26 = 40
68. D34:75:137_PP2B_unbinding: D34:75:137_PP2B => D34:75:137 + PP2B
   rate = Spine * D34_75_137_PP2B * koff27
   with koff27 = 120
69. D34:75:137_PP2C_unbinding: D34:75:137_PP2C => D34:75:137 + PP2C
   rate = Spine * D34_75_137_PP2C * koff28
   with koff28 = 12
70. CK1P_PP2B_unbinding: CK1P_PP2B => CK1P + PP2B
   rate = Spine * CK1P_PP2B * koff29
   with koff29 = 24
71. D_PKA_unbinding: D_PKA => D + PKA
   rate = Spine * D_PKA * koff3
   with koff3 = 10.8
72. PDE_PKA_unbinding: PDE_PKA => PDE + PKA
   rate = Spine * PDE_PKA * koff31
   with koff31 = 36
73. PP2A_PKA_unbinding: PP2A_PKA => PP2A + PKA
   rate = Spine * PP2A_PKA * koff33
   with koff33 = 16
74. PP2BinactiveCa2_Ca_unbinding: PP2BinactiveCa2 => PP2Binactive + 2 Ca
   rate = Spine * PP2BinactiveCa2 * koff35
   with koff35 = 1
75. PP2B_inactivation: PP2B => PP2BinactiveCa2 + 2 Ca
   rate = Spine * PP2B * koff36
   with koff36 = 1
76. cAMP_R2C2_unbinding: cAMP_R2C2 => R2C2 + cAMP
   rate = Spine * cAMP_R2C2 * koff37
   with koff37 = 33
77. cAMP2_R2C2_unbinding: cAMP2_R2C2 => cAMP_R2C2 + cAMP
   rate = Spine * cAMP2_R2C2 * koff38
   with koff38 = 33
78. cAMP3_R2C2_unbinding: cAMP3_R2C2 => cAMP2_R2C2 + cAMP
   rate = Spine * cAMP3_R2C2 * koff39
   with koff39 = 110
79. D34_CDK5_unbinding: D34_CDK5 => D34 + CDK5
   rate = Spine * D34_CDK5 * koff4
   with koff4 = 12
80. cAMP4_R2C2_unbinding: cAMP4_R2C2 => cAMP3_R2C2 + cAMP
   rate = Spine * cAMP4_R2C2 * koff40
   with koff40 = 32.5
81. cAMP4_R2C2_PKA_unbinding: cAMP4_R2C2 => cAMP4_R2C + PKA
   rate = Spine * cAMP4_R2C2 * koff41
   with koff41 = 60
82. cAMP_PDE_unbinding: cAMP_PDE => cAMP + PDE
   rate = Spine * cAMP_PDE * koff44
   with koff44 = 40
83. cAMP_PDEP_unbinding: cAMP_PDEP => cAMP + PDEP
   rate = Spine * cAMP_PDEP * koff45
   with koff45 = 80
84. D34:75_PP2ACa_unbinding: D34:75_PP2ACa => D34:75 + PP2ACa
   rate = Spine * D34_75_PP2ACa * koff46
   with koff46 = 6
85. D34:75:137_PP2ACa_unbinding: D34:75:137_PP2ACa => D34:75:137 + PP2ACa
   rate = Spine * D34_75_137_PP2ACa * koff47
   with koff47 = 6
86. D75_PP2ACa_unbinding: D75_PP2ACa => D75 + PP2ACa
   rate = Spine * D75_PP2ACa * koff48
   with koff48 = 6
87. D75:137_PP2ACa_unbinding: D75:137_PP2ACa => D75:137 + PP2ACa
   rate = Spine * D75_137_PP2ACa * koff49
   with koff49 = 6
88. D34_CK1_unbinding: D34_CK1 => D34 + CK1
   rate = Spine * D34_CK1 * koff5
   with koff5 = 12
89. D34:75_PP2APCa_unbinding: D34:75_PP2APCa => D34:75 + PP2APCa
   rate = Spine * D34_75_PP2APCa * koff50
   with koff50 = 10
90. D34:75:137_PP2APCa_unbinding: D34:75:137_PP2APCa => D34:75:137 + PP2APCa
   rate = Spine * D34_75_137_PP2APCa * koff51
   with koff51 = 10
91. D75_PP2APCa_unbinding: D75_PP2APCa => D75 + PP2APCa
   rate = Spine * D75_PP2APCa * koff52
   with koff52 = 10
92. D75:137_PP2APCa_unbinding: D75:137_PP2APCa => D75:137 + PP2APCa
   rate = Spine * D75_137_PP2APCa * koff53
   with koff53 = 10
93. PP2A_Ca_unbinding: PP2ACa => PP2A + Ca
   rate = Spine * PP2ACa * koff54
   with koff54 = 1
94. PP2ACa_PKA_unbinding: PP2ACa_PKA => PP2ACa + PKA
   rate = Spine * PP2ACa_PKA * koff55
   with koff55 = 16
95. PP2APCa_unbinding: PP2APCa => PP2AP + Ca
   rate = Spine * PP2APCa * koff56
   with koff56 = 1
96. D34_PP2B_unbinding: D34_PP2B => D34 + PP2B
   rate = Spine * D34_PP2B * koff6
   with koff6 = 16
97. D75_CK1_unbinding: D75_CK1 => D75 + CK1
   rate = Spine * D75CK1 * koff7
   with koff7 = 12
98. D75_PKA_unbinding: D75_PKA => D75 + PKA
   rate = Spine * D75_PKA * koff8
   with koff8 = 10.8
99. D75_PP2A_unbinding: D75_PP2A => D75 + PP2A
   rate = Spine * D75_PP2A * koff9
   with koff9 = 24
100. D_CDK5_binding: D + CDK5 => D_CDK5
   rate = Spine * kon1 * D * CDK5
   with kon1 = 5.6e+06
101. D75_PP2AP_binding: D75 + PP2AP => D75_PP2AP
   rate = Spine * D75 * PP2AP * kon10
   with kon10 = 1.7e+07
102. D137_CDK5_binding: D137 + CDK5 => D137_CDK5
   rate = Spine * D137 * CDK5 * kon11
   with kon11 = 5.6e+06
103. D137_PKA_binding: D137 + PKA => D137_PKA
   rate = Spine * D137 * PKA * kon12
   with kon12 = 5.6e+06
104. D137_PP2C_binding: D137 + PP2C => D137_PP2C
   rate = Spine * D137 * PP2C * kon13
   with kon13 = 7.5e+06
105. D34:75_CK1_binding: D34:75 + CK1 => D34:75_CK1
   rate = Spine * D34_75 * CK1 * kon14
   with kon14 = 4.4e+06
106. D34:75_PP2A_binding: D34:75 + PP2A => D34:75_PP2A
   rate = Spine * D34_75 * PP2A * kon15
   with kon15 = 3.8e+06
107. D34:75_PP2AP_binding: D34:75 + PP2AP => D34:75_PP2AP
   rate = Spine * D34_75 * PP2AP * kon16
   with kon16 = 1.7e+07
108. D34:75_PP2B_binding: D34:75 + PP2B => D34:75_PP2B
   rate = Spine * D34_75 * PP2B * kon17
   with kon17 = 1e+07
109. D34:137_CDK5_binding: D34:137 + CDK5 => D34:137_CDK5
   rate = Spine * D34_137 * CDK5 * kon18
   with kon18 = 5.6e+06
110. D34:137_PP2B_binding: D34:137 + PP2B => D34:137_PP2B
   rate = Spine * D34_137 * PP2B * kon19
   with kon19 = 75000
111. DCDK1_binding: D + CK1 => D_CK1
   rate = Spine * D * CK1 * kon2
   with kon2 = 4.4e+06
112. D34:137_PP2C_binding: D34:137 + PP2C => D34:137_PP2C
   rate = Spine * D34_137 * PP2C * kon20
   with kon20 = 7.5e+06
113. D75:137_PKA_binding: D75:137 + PKA => D75:137_PKA
   rate = Spine * D75_137 * PKA * kon21
   with kon21 = 5.6e+06
114. D75:137_PP2A_binding: D75:137 + PP2A => D75:137_PP2A
   rate = Spine * D75_137 * PP2A * kon22
   with kon22 = 3.8e+06
115. D75:137_PP2AP_binding: D75:137 + PP2AP => D75:137_PP2AP
   rate = Spine * D75_137 * PP2AP * kon23
   with kon23 = 1.7e+07
116. D75:137_PP2C_binding: D75:137 + PP2C => D75:137_PP2C
   rate = Spine * D75_137 * PP2C * kon24
   with kon24 = 7.5e+06
117. D34:75:137_PP2A_binding: D34:75:137 + PP2A => D34:75:137_PP2A
   rate = Spine * D34_75_137 * PP2A * kon25
   with kon25 = 3.8e+06
118. D34:75:137_PP2AP_binding: D34:75:137 + PP2AP => D34:75:137_PP2AP
   rate = Spine * D34_75_137 * PP2AP * kon26
   with kon26 = 1.7e+07
119. D34:75:137_PP2B_binding: D34:75:137 + PP2B => D34:75:137_PP2B
   rate = Spine * D34_75_137 * PP2B * kon27
   with kon27 = 75000
120. D34:75:137_PP2C_binding: D34:75:137 + PP2C => D34:75:137_PP2C
   rate = Spine * D34_75_137 * PP2C * kon28
   with kon28 = 7.5e+06
121. CK1P_PP2B_binding: CK1P + PP2B => CK1P_PP2B
   rate = Spine * CK1P * PP2B * kon29
   with kon29 = 3e+07
122. D_PKA_binding: D + PKA => D_PKA
   rate = Spine * D * PKA * kon3
   with kon3 = 5.6e+06
123. PDE_PKA_binding: PDE + PKA => PDE_PKA
   rate = Spine * PDE * PKA * kon31
   with kon31 = 6e+06
124. PP2A_PKA_binding: PP2A + PKA => PP2A_PKA
   rate = Spine * PP2A * PKA * kon33
   with kon33 = 1e+07
125. PP2Binactive_Ca_binding: PP2Binactive + 2 Ca => PP2BinactiveCa2
   rate = Spine * PP2Binactive * Ca * Ca * kon35
   with kon35 = 1e+15
126. PP2B_activation: PP2BinactiveCa2 + 2 Ca => PP2B
   rate = Spine * PP2BinactiveCa2 * Ca * Ca * kon36
   with kon36 = 3e+15
127. R2C2_cAMP_binding: R2C2 + cAMP => cAMP_R2C2
   rate = Spine * R2C2 * cAMP * kon37
   with kon37 = 5.4e+07
128. cAMP_R2C2_binding_by_cAMP: cAMP_R2C2 + cAMP => cAMP2_R2C2
   rate = Spine * cAMP_R2C2 * cAMP * kon38
   with kon38 = 5.4e+07
129. cAMP2_R2C2_binding_by_cAMP: cAMP2_R2C2 + cAMP => cAMP3_R2C2
   rate = Spine * cAMP2_R2C2 * cAMP * kon39
   with kon39 = 7.5e+07
130. D34_CDK5_binding: D34 + CDK5 => D34_CDK5
   rate = Spine * D34 * CDK5 * kon4
   with kon4 = 5.6e+06
131. cAMP3_R2C2_binding_by_cAMP: cAMP3_R2C2 + cAMP => cAMP4_R2C2
   rate = Spine * cAMP3_R2C2 * cAMP * kon40
   with kon40 = 7.5e+07
132. cAMP4_R2C_PKA_binding: cAMP4_R2C + PKA => cAMP4_R2C2
   rate = Spine * cAMP4_R2C * PKA * kon41
   with kon41 = 1.8e+07
133. cAMP4_R2_PKA_binding: cAMP4_R2 + PKA => cAMP4_R2C
   rate = Spine * cAMP4_R2 * PKA * kon42
   with kon42 = 1.8e+07
134. cAMP4_R2C_PKA_unbinding: cAMP4_R2C => cAMP4_R2 + PKA
   rate = Spine * cAMP4_R2C * kon43
   with kon43 = 60
135. cAMP_PDE_binding: cAMP + PDE => cAMP_PDE
   rate = Spine * cAMP * PDE * kon44
   with kon44 = 2.52e+06
136. cAMP_PDEP_binding: cAMP + PDEP => cAMP_PDEP
   rate = Spine * cAMP * PDEP * kon45
   with kon45 = 5.04e+06
137. D34:75_PP2ACa_binding: D34:75 + PP2ACa => D34:75_PP2ACa
   rate = Spine * D34_75 * PP2ACa * kon46
   with kon46 = 3.8e+06
138. D34:75:137_PP2ACa_binding: D34:75:137 + PP2ACa => D34:75:137_PP2ACa
   rate = Spine * D34_75_137 * PP2ACa * kon47
   with kon47 = 3.8e+06
139. D75_PP2ACa_binding: D75 + PP2ACa => D75_PP2ACa
   rate = Spine * D75 * PP2ACa * kon48
   with kon48 = 3.8e+06
140. D75:137_PP2ACa_binding: D75:137 + PP2ACa => D75:137_PP2ACa
   rate = Spine * D75_137 * PP2ACa * kon49
   with kon49 = 3.8e+06
141. D34_CK1_binding: D34 + CK1 => D34_CK1
   rate = Spine * D34 * CK1 * kon5
   with kon5 = 4.4e+06
142. D34:75_PP2APCa_binding: D34:75 + PP2APCa => D34:75_PP2APCa
   rate = Spine * D34_75 * PP2APCa * kon50
   with kon50 = 1.7e+07
143. D34:75:137_PP2APCa_binding: D34:75:137 + PP2APCa => D34:75:137_PP2APCa
   rate = Spine * D34_75_137 * PP2APCa * kon51
   with kon51 = 1.7e+07
144. D75_PP2APCa_binding: D75 + PP2APCa => D75_PP2APCa
   rate = Spine * D75 * PP2APCa * kon52
   with kon52 = 1.7e+07
145. D75:137_PP2APCa_binding: D75:137 + PP2APCa => D75:137_PP2APCa
   rate = Spine * D75_137 * PP2APCa * kon53
   with kon53 = 1.7e+07
146. PP2A_Ca_binding: Ca + PP2A => PP2ACa
   rate = Spine * PP2A * Ca * kon54
   with kon54 = 200000
147. PP2ACa_PKA_binding: PP2ACa + PKA => PP2ACa_PKA
   rate = Spine * PKA * PP2ACa * kon55
   with kon55 = 1e+07
148. PP2AP_Ca_binding: PP2AP + Ca => PP2APCa
   rate = Spine * PP2AP * Ca * kon56
   with kon56 = 200000
149. D34_PP2B_binding: D34 + PP2B => D34_PP2B
   rate = Spine * D34 * PP2B * kon6
   with kon6 = 1e+07
150. D75_CK1_binding: D75 + CK1 => D75_CK1
   rate = Spine * D75 * CK1 * kon7
   with kon7 = 4.4e+06
151. D75_PKA_binding: D75 + PKA => D75_PKA
   rate = Spine * D75 * PKA * kon8
   with kon8 = 5.6e+06
152. D75_PP2A_binding: D75 + PP2A => D75_PP2A
   rate = Spine * D75 * PP2A * kon9
   with kon9 = 3.8e+06

Parameters
cAMP_Ca_delay = 50; cAMP_delay = 400; k57 (ca_in) = 2.5e-08; kon_high = 6.6e-06; kon_low = 2.5e-08; spike_duration = 2; spike_interval = 2

Events
- ca_off5: when time >= cAMP_delay + cAMP_Ca_delay + spike_duration + 4 * (spike_interval + spike_duration), set k57 = kon_low
- ca_off6: when time >= cAMP_delay + cAMP_Ca_delay + spike_duration + 5 * (spike_interval + spike_duration), set k57 = kon_low
- ca_off7: when time >= cAMP_delay + cAMP_Ca_delay + spike_duration + 6 * (spike_interval + spike_duration), set k57 = kon_low
- ca_off2: when time >= cAMP_delay + cAMP_Ca_delay + spike_duration + 1 * (spike_interval + spike_duration), set k57 = kon_low
- ca_off8: when time >= cAMP_delay + cAMP_Ca_delay + spike_duration + 7 * (spike_interval + spike_duration), set k57 = kon_low
- ca_on9: when time >= cAMP_delay + cAMP_Ca_delay + 8 * (spike_duration + spike_interval), set k57 = kon_high
- ca_on7: when time >= cAMP_delay + cAMP_Ca_delay + 6 * (spike_duration + spike_interval), set k57 = kon_high
- ca_on5: when time >= cAMP_delay + cAMP_Ca_delay + 4 * (spike_duration + spike_interval), set k57 = kon_high
- Ca_on3: when time >= cAMP_delay + cAMP_Ca_delay + 2 * (spike_duration + spike_interval), set k57 = kon_high
- ca_on2: when time >= cAMP_delay + cAMP_Ca_delay + 1 * (spike_duration + spike_interval), set k57 = kon_high
- ca_on6: when time >= cAMP_delay + cAMP_Ca_delay + 5 * (spike_duration + spike_interval), set k57 = kon_high
- ca_on4: when time >= cAMP_delay + cAMP_Ca_delay + 3 * (spike_duration + spike_interval), set k57 = kon_high
- ca_off: when time >= cAMP_delay + cAMP_Ca_delay + spike_duration, set k57 = kon_low
- ca_on1: when time >= cAMP_delay + cAMP_Ca_delay, set k57 = kon_high
- ca_off10: when time >= cAMP_delay + cAMP_Ca_delay + spike_duration + 9 * (spike_interval + spike_duration), set k57 = kon_low
- ca_on8: when time >= cAMP_delay + cAMP_Ca_delay + 7 * (spike_duration + spike_interval), set k57 = kon_high
- ca_off9: when time >= cAMP_delay + cAMP_Ca_delay + spike_duration + 8 * (spike_interval + spike_duration), set k57 = kon_low
- ca_on10: when time >= cAMP_delay + cAMP_Ca_delay + 9 * (spike_duration + spike_interval), set k57 = kon_high
- ca_off4: when time >= cAMP_delay + cAMP_Ca_delay + spike_duration + 3 * (spike_interval + spike_duration), set k57 = kon_low
- ca_off3: when time >= cAMP_delay + cAMP_Ca_delay + spike_duration + 2 * (spike_interval + spike_duration), set k57 = kon_low
- cAMP_pulse: when time >= cAMP_delay, set cAMP = 6.6e-06